nr1d4b, nuclear receptor subfamily 1, group D, member 4b (Danio rerio)
============================================================

Lipid-related gene in the LIPID MAPS Proteome Database (LMP012177). Gene ID 571948. UniProt U3M0S0.

Synonyms: gb:dq017623
Similarity: Belongs to the nuclear hormone receptor family.
Similarity: Contains nuclear receptor DNA-binding domain.
GO function: retinoic acid receptor activity (IEA); sequence-specific DNA binding (IEA); steroid hormone receptor activity (IEA); zinc ion binding (IEA)
GO component: nucleus (IEA)
Domains: Nuclear hormone receptor, ligand-binding; Nuclear hormone receptor, ligand-binding, core; Retinoic acid receptor; Steroid hormone receptor; Zinc finger, NHR/GATA-type; Zinc finger, nuclear hormone receptor-type